Organism: Ruegeria pomeroyi (strain ATCC 700808 / DSM 15171 / DSS-3) (Silicibacter pomeroyi)

Sub-pathway: D-ribose 5-phosphate from D-ribulose 5-phosphate (non-oxidative stage)
Step 1 of 1: Ribose-5-phosphate isomerase A, gene rpiA (SPO1327), UniProt Q5LTT5, EC 5.3.1.6
  aldehydo-D-ribose 5-phosphate = D-ribulose 5-phosphate [RHEA:14657]
  Evidence for the pathway: by sequence model

Sub-pathway: D-glyceraldehyde 3-phosphate and beta-D-fructose 6-phosphate from D-ribose 5-phosphate and D-xylulose 5-phosphate (non-oxidative stage)
Step 2 of 3: Transaldolase, gene tal (SPO3128), UniProt Q5LNS5, EC 2.2.1.2
  D-sedoheptulose 7-phosphate + D-glyceraldehyde 3-phosphate = D-erythrose 4-phosphate + beta-D-fructose 6-phosphate [RHEA:17053]
  Location: Cytoplasm
  Evidence for the pathway: by sequence model

Pathway: pentose phosphate pathway (carbohydrate degradation) in Ruegeria pomeroyi (strain ATCC 700808 / DSM 15171 / DSS-3) (Silicibacter pomeroyi).
